Ortholog: isoquinoline 1-oxidoreductase subunit beta
KEGG ortholog K07303
Symbol: iorB
EC: 1.3.99.16

## Functional classification
- KEGG Orthology (KO) > Not Included in Pathway or Brite > Unclassified: metabolism > Enzymes with EC numbers
- Enzymes > 1. Oxidoreductases > 1.3  Acting on the CH-CH group of donors > 1.3.99  With unknown physiological acceptors > 1.3.99.16  isoquinoline 1-oxidoreductase

## Genes in model organisms
- Pseudomonas aeruginosa PAO1: PA1880, PA2378

## Cross-references
- COG: COG1529
- GO: 0047121

## References
- Lehmann M et al. Purification and characterization of isoquinoline 1-oxidoreductase from Pseudomonas diminuta 7, a novel molybdenum-containing hydroxylase. J Biol Chem 269:11254-60 (1994) PMID:8157655
